Cerebellar Purkinje cell layer development enabled by med17 and med29 Drer
GO-CAM causal activity model. Organism: Danio rerio.

Activities:
1. activity of med29 [mutant phenotype: PMID 40745490]
   is causally upstream of or within cerebellar Purkinje cell layer development [mutant phenotype: PMID 40745490]

2. activity of med17 [mutant phenotype: PMID 40745490]
   is causally upstream of or within cerebellar Purkinje cell layer development [mutant phenotype: PMID 40745490]

3. activity of med29 [mutant phenotype: PMID 40745490]
   is causally upstream of or within thigmotaxis [mutant phenotype: PMID 40745490]

Gene products: med17, med29